Organism: Homo sapiens

Components:
1. DLG1 (MAGUK scaffold protein DLG1, UniProt Q12959)
2. SCRIB (Protein scribble homolog, UniProt Q14160)
3. LLGL1 (Lethal(2) giant larvae protein homolog 1, UniProt Q15334)

Evidence: biological system reconstruction evidence based on inference from background scientific knowledge used in manual assertion (ECO:0005547)
References: PMID 32411799, PMID 23397623, PMID 32697665

Complex: Scribble cell polarity complex, DLG1-LLGL1-SCRIB variant
Complex Portal accession: CPX-6192
Also called: Scribble/Lgl/Dlg polarity protein complex

Evolutionarily conserved complex that acts as a key regulator of cell polarity and cell shape. It plays a major role in establishment, regulation, and maintenance of apicobasal polarity in epithelial cells. It localizes to the basolateral membrane in epithelial cells and is required for proper localization of the other PDZ protein complexes involved in apicobasal polarity: CRUMBS (CPX-6166, CPX-6167 and CPX-6180) and PAR.

Properties: In humans they exist five DLG (DLG1-5) and two LGL (LLGL1-2) genes.

Gene Ontology: establishment or maintenance of epithelial cell apical/basal polarity (GO:0045197); adherens junction (GO:0005912)